Text mining of the figure suggests these Homo sapiens genes: TP53, TNF, ERBB2, NFKBIA, STAT3, SP1, CEBPB, CEBPD, JUN, NR3C1, ESR1, FOS, FOXO3, CTNNB1, RELA

Caption: P53-mediated regulatory network via Ingenuity pathway analysis.
Paper: Applying Multivariate Adaptive Splines to Identify Genes With Expressions Varying After Diagnosis in Microarray Experiments. Fenghai Duan, et al. Cancer Inform. 2017;16:1176935117705381. PMC5422340, Figure 3
Pathway figure: P53-mediated regulatory network via Ingenuity pathway analysis
